MNXR199534: reaction in the MetaNetX namespace

Reaction: an N-(1-deoxy-D-fructos-1-yl)amine + O2 = a 2-[(3S,4R,5R)-3,4,5,6-tetrahydroxy-2-oxohexylidene]amine + H2O2
Not balanced or not checked.
Compounds:
- an N-(1-deoxy-D-fructos-1-yl)amine (MNXM1562763; metacycM:CPD-25244), C7H14NO5*, charge 0, SMILES [*]CNCC(=O)[C@@H](O)[C@H](O)[C@H](O)CO
- O2 (MNXM735438; chebi:15379), O2, charge 0, SMILES O=O
- a 2-[(3S,4R,5R)-3,4,5,6-tetrahydroxy-2-oxohexylidene]amine (MNXM1562764; metacycM:CPD-25245), C7H12NO5*, charge 0, SMILES [*]C/N=C/C(=O)[C@@H](O)[C@H](O)[C@H](O)CO
- H2O2 (MNXM732620; chebi:16240), H2O2, charge 0, SMILES [H]OO[H]

The same reaction in each source database:
- MetaCyc RXN-22784: an N-(1-deoxy-D-fructos-1-yl)amine + dioxygen => a 2-[(3S,4R,5R)-3,4,5,6-tetrahydroxy-2-oxohexylidene]amine + hydrogen peroxide
